atp1a3b (ZFIN:ZDB-GENE-001212-8)
GO-CAM causal activity model. Organism: Danio rerio.

Annotated activities:
- atp1a3b acts causally upstream of or within ventricular system development [PMID 23400780]
- atp1a3b acts causally upstream of or within locomotory behavior [PMID 23400780]